ARHGEF18 (Homo sapiens): relations recorded in Comparative Toxicogenomics Database
Gene-to-gene relations here were derived automatically, often by joining two papers through a shared chemical. They need not mean that one gene acts on the other.

ARHGEF18 has its expression controlled by TGFB1 [PMID 30165855].
ARHGEF18 is affected by 17beta-estradiol [PMID 30165855]; 2-methylcholine [PMID 21179406]; Aflatoxin B2 alpha [PMID 30157460]; Arsenic [PMID 25304211]; CGP 52608 [PMID 28238834]; FR900359 [PMID 37730182]; Lactic Acid [PMID 30851411]; N,N,N',N'-tetrakis(2-pyridylmethyl)ethylenediamine [PMID 12756304]; aflatoxin B1 [PMID 27153756, 30157460]; all-trans-retinoic acid [PMID 33167477]; amosite asbestos [PMID 29626692]; benzo[a]pyrene [PMID 26238291, 27901495]; benzo[a]pyrene diol epoxide I [PMID 19150397, 26238291]; cadmium atom [PMID 35301059]; caffeine [PMID 35688186]; calcitriol [PMID 21592394]; cisplatin [PMID 27392435]; copper(II) sulfate [PMID 19549813]; coumarin [PMID 35688186]; crocidolite asbestos [PMID 29626692]; cyclosporin A [PMID 20106945, 25562108]; doxorubicin [PMID 29803840]; testosterone [PMID 21592394]; urethane [PMID 28818685]; valproic acid [PMID 23179753].
ARHGEF18 is affected by zinc sulfate [PMID 12756304].
ARHGEF18 is in a complex with RORA.